TSPYL4 (TSPY-like 4)
Signalling relations curated in SPIKE. Organism: Homo sapiens.

- Upstream: ATM regulates (effect not stated) TSPYL4 by phosphorylation [Matsuoka 2007, PMID 17525332]
- Interacts with: NINL (Y2H) [PMID 16189514]; CELSR3 (Y2H) [PMID 17145710]; CCDC85B (Y2H) [PMID 16189514]